# Nizofenone fumarate (JAN)
KEGG drug D01465
Also called: Ekonal (TN)

Properties
  Formula: C21H21ClN4O3. C4H4O4
  Exact mass: 528.1412
  Mol weight: 528.94

Efficacy
  Nootropic, Vasodilator (cerebral)

Classification
  Anatomical Therapeutic Chemical (ATC) classification > N NERVOUS SYSTEM > N06 PSYCHOANALEPTICS > N06B PSYCHOSTIMULANTS, AGENTS USED FOR ADHD AND NOOTROPICS > N06BX Other psychostimulants and nootropics > N06BX10 Nizofenone

Comment
  Thromboxane A2 biosynthesis inhibitor
  ATC code: N06BX10
  Chemical structure group: DG00980

Cross-references
  CAS: 54533-86-7
  PubChem: 7848528
  ChEBI: 31914
  LigandBox: D01465
  J-GLOBAL: J358.807F
